N-HH ligand bound to PTC receptor complex

Organism: Drosophila melanogaster
Source: Reactome R-DME-209452

Spatzle (SPZ) dimer binding leads to Toll (TL) receptor homodimerisation and activation.
References, PMID: 14556242

Parent pathway: Hedgehog pathway
Sub-pathways:
- Assembly of the 'signalling complexes' (followed by: Activation of SMO)
- Activation of SMO (followed by: Activation of CI)
- Activation of CI
- Nuclear CI is degraded

Participating genes (sub-pathways included) (67): Apc, Apc2, Axn, CkIIalpha, CkIIbeta, CkIalpha, Cul3, Dsor1, Pp2A-29B, Prosalpha1, Prosalpha2, Prosalpha4, Prosalpha5, Prosalpha6, Prosalpha7, Prosbeta1, Prosbeta2, Prosbeta3, Prosbeta4, Prosbeta5, Prosbeta6, Prosbeta7, Raf, Roc1b, RpS27A, Rpn1, Rpn10, Rpn11, Rpn12, Rpn2, Rpn3, Rpn5, Rpn6, Rpn7, Rpn8, Rpn9, Rpt1, Rpt2, Rpt3, Rpt4, Rpt5, Rpt6, Sem1, Su(fu), Ubi-p63E, Uch-L5, Usp14, arm, ave, boi, ci, cnk, cos, dco, dlp, fu, hh, ihog, ksr, mnd, mts, par-1, ptc, rdx, sgg, smo, tws